Organism: Arabidopsis thaliana
Source: AraCyc PMN 17

Reaction steps:
1. cyanate + hydrogen carbonate + H+ => carbamate + CO2 (EC 4.2.1.104)
   no enzyme is linked to this step in the database
   follows step 3
2. carbamate + 2 H+ => CO2 + ammonium (EC 4.2.1.104; spontaneous)
3. CO2 + H2O <=> hydrogen carbonate + H+ (EC 4.2.1.1)
   enzyme: carbonic anhydrase, encoded by AT5G56330, AT2G28210, AT4G33580, AT1G23730, AT1G58180, AT4G21000, AT1G08080, AT5G04180, AT4G20990, AT1G70410, AT1G08065, AT3G52720, AT1G19580
   enzyme: Gamma carbonic anhydrase 2, mitochondrial, encoded by AT1G47260; evidence: PMID 12837548
   enzyme: Beta carbonic anhydrase 2, chloroplastic, encoded by CA2 (AT5G14740); evidence: PMID 7520589. Note: The cDNA encoding a β-carbonic anhydrase (β-CA2) has been identified and partially characterized in Arabidopsis thalaiana. The β-CA2 was localized to the cytosol indicating a different role than the β-CA1. The expression of β-CA2 was independent from light underlining the possible involvement of the enzyme in the synthesis of bicarbonate, the substrate for PEP carboxylase [PMID 7520589].
   enzyme: Beta carbonic anhydrase 1, chloroplastic, encoded by CA1 (AT3G01500); evidence: PMID 1463847, 8029363, 7520589. Note: The cDNA encoding a β-carbonic anhydrase (β-CA1) has been identified and partially characterized in Arabidopsis thaliana. The β-CA1 expression responded to elevated CO2 levels indicating the possibility for perceiving and responding to changes in environmental CO2 concentrations at the genetic level [PMID 1463847] [PMID 8029363]. The enzyme was localized to the chloroplast [PMID 7520589].

Genes (17): ACA8, ACA2, GAMMA CA2, CA2, CA1, BCA5, BCA3, BCA6, ACA6, ACA7, ACA3, ACA4, BCA4, ACA5, ACA1, GAMMA CA1, CYN

The pathway described above is: cyanate degradation

Identifier: CYANCAT-PWY
Pathway class: Detoxification; Nitrogen Compound Metabolism
References: PMID 12232176, 8673298, 12147257, 17407539, 15604675, 16407270, 1463847, 8029363, 7520589, 15821992, 3034861, 7768821, 8444806, 2495763

Summary:
Supporting evidence for this pathway in Arabidopsis thaliana col: This pathway is on the list of Accept-If-Predicted Pathways (AIPP) generated for the COMET project, which includes pathways that are present widely throughout the plant kingdom. The AIPP list contains pathways that are automatically accepted if they are predicted for any plant species database. However, AIPP pathways are not automatically imported into databases if they are not predicted by the Pathologic program. Summary from MetaCyc: In Escherichia coli cyanate can occur inside the cell as a result of nonenzymatic decomposition of carbamoyl phosphate, and in the environment due to dissociation of urea and photooxidation of hydrogen cyanide. Although cyanate at high concentrations is toxic to Escherichia coli, it can serve as a sole source of nitrogen due to the production of ammonia by cyanase dimer [PMID 3034861]. The cyanate degradation pathway therefore serves the dual purpose of detoxification and nitrogen utilization [PMID 7768821]. Cyanase catalyzes the first step of the pathway, producing CO2 and the unstable compound carbamate, which spontaneously decomposes to CO2 and ammonia, thus producing a source of nitrogen for growth. The second enzyme of this pathway, carbonic anhydrase, is an essential component of the pathway. In the absence of carbonic anhydrase at atmospheric concentrations of CO2, non-enzymatic hydration of CO2 is not sufficient to prevent depletion of the intracellular hydrogen carbonate pool due to rapid diffusion of CO2 [PMID 8444806]. Pseudomonas fluorescens NCIB 11764 is also capable of utilizing cyanate as a sole source of nitrogen for growth [PMID 2495763]. The induced enzymatic activity of extracts of cyanate grown Pseudomonas fluorescens NCIB 11764 cells was shown to be bicarbonate dependent and specific for cyanate, resembling the enzymatic activity of cyanase as described in Escherichia coli [PMID 2495763].
